7-cyano-7-deazaguanine biosynthesis in Bradyrhizobium sp. (strain BTAi1 / ATCC BAA-1182)

Class: Purine metabolism

Member: 7-cyano-7-deazaguanine synthase, gene queC (BBta_4081), UniProt A5EJ03, EC 6.3.4.20
  7-carboxy-7-carbaguanine + NH4(+) + 2 ATP => 7-cyano-7-carbaguanine + 2 AMP + 2 diphosphate + 2 H(+) [RHEA:27982]
  7-carboxy-7-carbaguanine + ATP + H(+) => 7-carboxyadenylyl-7-carbaguanine + diphosphate [RHEA:85175]
  7-carboxyadenylyl-7-carbaguanine + NH4(+) => 7-amido-7-carbaguanine + AMP + 2 H(+) [RHEA:85179]
  7-amido-7-carbaguanine + ATP => 7-iminomethyladenylyl-7-carbaguanine + diphosphate [RHEA:85183]
  7-iminomethyladenylyl-7-carbaguanine => 7-cyano-7-carbaguanine + AMP + H(+) [RHEA:85187]
  Cofactors: Zn(2+)
  Evidence for the pathway: by sequence model
